Fluvastatin
Rattus, Comparative Toxicogenomics Database, MeSH D000077340

Interactions in context:
- Fluvastatin inhibits the reaction [ABCB11 protein affects the import of Taurocholic Acid] (PMID 15901796)
